mono(2-ethyl-5-oxohexyl) phthalate (Homo sapiens): relations recorded in Comparative Toxicogenomics Database

mono(2-ethyl-5-oxohexyl) phthalate is produced from mono(2-ethylhexyl) phthalate.